One subsystem of OptFlux repository model iCAC490, a genome-scale metabolic model of Clostridium acetobutylicum ATCC 824: 11 reactions and 6 genes.

1. maltose glucohydrolase, EC 3.2.1.20
   H2O + Maltose <-> 2 D-Glucose  (cytoplasm)
   Genes: Unassigned

2. sucrose alpha-glucohydrolase, EC 3.2.1.20, 3.2.1.26, 3.2.1.48
   H2O + Sucrose <-> D-Glucose + D-Fructose  (cytoplasm)
   Genes: CAC0425

3. alpha,alpha-Trehalose-6-phosphate phosphoglucohydrolase, EC 3.2.1.93, 3.2.1.122
   H2O + alpha,alpha'-Trehalose 6-phosphate <-> D-Glucose + D-Glucose 6-phosphate  (cytoplasm)
   Genes: CAC0533

4. Maltose-6'-phosphate 6-phosphoglucohydrolase, EC 3.2.1.122
   H2O + Maltose 6'-phosphate <-> D-Glucose + D-Glucose 6-phosphate  (cytoplasm)
   Genes: CAC0533

5. Maltose:phosphate 1-beta-D-glucosyltransferase, EC 2.4.1.8
   Orthophosphate + Maltose <-> D-Glucose + 0.33 H+ + beta-D-Glucose 1-phosphate  (cytoplasm)
   Genes: CAC2685

6. alpha,alpha-Trehalose:orthophosphate beta-D-glucosyltransferase, EC 2.4.1.64
   Orthophosphate + alpha,alpha-Trehalose <-> D-Glucose + 0.33 H+ + beta-D-Glucose 1-phosphate  (cytoplasm)
   Genes: Unassigned

7. beta-D-Glucose 1-phosphate 1,6-phosphomutase, EC 5.4.2.6
   0.01 H+ + beta-D-Glucose 1-phosphate <-> beta-D-Glucose 6-phosphate  (cytoplasm)
   Genes: CAC2614

8. sucrose-6F-phosphate phosphohydrolase, EC 3.1.3.24
   H2O + 0.32 H+ + Sucrose 6-phosphate <-> Orthophosphate + Sucrose  (cytoplasm)
   Genes: Unassigned

9. ATP:alpha-D-glucose-1-phosphate adenyltransferase, EC 2.7.7.27
   ATP + 0.49 H+ + D-Glucose 1-phosphate <-> Diphosphate + ADP-glucose  (cytoplasm)
   Genes: CAC2237|CAC2238

10. Trehalose-6-phosphate phosphohydrolase, EC 3.1.3.12
   H2O + 0.32 H+ + alpha,alpha'-Trehalose 6-phosphate <-> Orthophosphate + alpha,alpha-Trehalose  (cytoplasm)
   Genes: Unassigned

11. Sucrose 6-phosphate fructohydrolase, EC 3.2.1.26
   H2O + Sucrose 6-phosphate -> D-Glucose 6-phosphate + D-Fructose  (cytoplasm)
   Genes: CAC0425

Genes: Unassigned, CAC0425, CAC0533, CAC2237|CAC2238, CAC2685, CAC2614

Subsystem: Starch and sucrose metabolism